Fatty acid biosynthesis in Shewanella sediminis (strain HAW-EB3)

Class: Lipid metabolism

Member: 3-hydroxydecanoyl-[acyl-carrier-protein] dehydratase, gene fabA (Ssed_2468), UniProt A8FW54, EC 4.2.1.59, 5.3.3.14
  a (3R)-hydroxyacyl-[ACP] = a (2E)-enoyl-[ACP] + H2O [RHEA:13097]
  (3R)-hydroxydecanoyl-[ACP] = (2E)-decenoyl-[ACP] + H2O [RHEA:41860]
  (2E)-decenoyl-[ACP] = (3Z)-decenoyl-[ACP] [RHEA:23568]
  Location: Cytoplasm
  Evidence for the pathway: by sequence model
